Reaction: Quinupristin <-> linearized Quinupristin (SABIO-RK)

Bordetella pertussis: Other carbon-oxygen lyases (EC 4.2.99), vgb (Q7W0D3). Source: Vgb from Staphylococcus aureus inactivates streptogramin B antibiotics by an elimination mechanism not hydrolysis (PMID 11467949).
  Quinupristin => linearized Quinupristin; cofactor Mg2+; rate law Michaelis-Menten; recombinant; pH 7.5; concentration(unknown compound) 0.001 mg/ml, kcat 0.3 ± 0 s^-1, kcat/Km(Quinupristin) 9600 M^-1 s^-1, Km(Quinupristin) 3.1e-05 ± 5e-06 M, concentration(Mg2+) 0.001 M
  Quinupristin => linearized Quinupristin; cofactor Mg2+; rate law Michaelis-Menten; recombinant; pH 7.5; concentration(unknown compound) 0.001 mg/ml, Km(Quinupristin) 3.3e-05 ± 1.2e-05 M, kcat 0.2 ± 0.1 s^-1, kcat/Km(Quinupristin) 5700 M^-1 s^-1, concentration(Mg2+) 0.001 M
Staphylococcus aureus: Other carbon-oxygen lyases (EC 4.2.99), vgb (P17978). Source: Vgb from Staphylococcus aureus inactivates streptogramin B antibiotics by an elimination mechanism not hydrolysis (PMID 11467949).
  Quinupristin => linearized Quinupristin; cofactor Mg2+; rate law Michaelis-Menten; recombinant; pH 7.5; concentration(unknown compound) 0.001 mg/ml, Km(Mg2+) 0.00019 M
  Quinupristin => linearized Quinupristin; cofactor Mg2+; rate law Michaelis-Menten; recombinant; pH 7.5; concentration(Mg2+) 0.001 M, kcat 2.1 ± 0.3 s^-1, concentration(unknown compound) 0.001 mg/ml, Km(Quinupristin) 8e-06 ± 1e-06 M, kcat/Km(Quinupristin) 2.6e+05 M^-1 s^-1
  Quinupristin => linearized Quinupristin; cofactor Mg2+; rate law Michaelis-Menten; recombinant; pH 7.5; Km(Quinupristin) 1.8e-05 ± 3e-06 M, kcat 1.8 ± 0.3 s^-1, kcat/Km(Quinupristin) 1e+05 M^-1 s^-1, concentration(unknown compound) 0.001 mg/ml, concentration(Mg2+) 0.001 M
Staphylococcus aureus: Other carbon-oxygen lyases (EC 4.2.99), vgb (P17978). Source: Structural basis for streptogramin B resistance in Staphylococcus aureus by virginiamycin B lyase (PMID 17563376).
  Quinupristin => linearized Quinupristin; cofactor Mg2+; rate law Michaelis-Menten; recombinant; pH 7.5; Km(Quinupristin) 1.4e-05 ± 3e-06 M, kcat 11 ± 1 s^-1, concentration(Mg2+) 0.001 M, kcat/Km(Quinupristin) 7.8e+05 M^-1 s^-1
  Quinupristin => linearized Quinupristin; cofactor Mg2+
Streptomyces coelicolor: Other carbon-oxygen lyases (EC 4.2.99), vgb (Q9KZX7). Source: Vgb from Staphylococcus aureus inactivates streptogramin B antibiotics by an elimination mechanism not hydrolysis (PMID 11467949).
  Quinupristin => linearized Quinupristin; cofactor Mg2+; rate law Michaelis-Menten; recombinant; pH 7.5; Km(Quinupristin) 2.7e-05 ± 5e-06 M, concentration(Mg2+) 0.001 M, concentration(unknown compound) 0.001 mg/ml, kcat 2.8 ± 0.5 s^-1, kcat/Km(Quinupristin) 1e+05 M^-1 s^-1